# Rln1
Organism: Mus musculus
Protein name: Prorelaxin 1

Receptors in cell-cell communication lists:
Rxfp1 (Relaxin receptor 1): listed by Baccin 2020, Cain 2020, CellChatDB v2, ConnectomeDB2025, LIANA mouse consensus, NeuronChatDB, NicheNet v1, Yuzwa 2016; RLN signalling; secreted signaling; KEGG: mmu04080; Neuropeptide; inferred from the human pair; secreted ligand; curators' verdict: not expressed; PMID 16411781, 11809971, 12506116, 15649866
Rxfp2 (Relaxin receptor 2): listed by Baccin 2020, Cain 2020, CellChatDB v2, ConnectomeDB2025, LIANA mouse consensus, NeuronChatDB, NicheNet v1; RLN signalling; secreted signaling; KEGG: mmu04080; Neuropeptide; inferred from the human pair; secreted ligand; curators' verdict: not expressed; PMID 11809971, 12506116, 15649866, 16411781, 28607406
Rxfp3 (Relaxin-3 receptor 1): listed by CellChatDB v2, LIANA mouse consensus, NeuronChatDB; RLN signalling; secreted signaling; KEGG: mmu04080; Neuropeptide
Rxfp4 (Relaxin-3 receptor 2): listed by CellChatDB v2, LIANA mouse consensus; RLN signalling; secreted signaling; KEGG: mmu04080
Adcyap1r1 (Pituitary adenylate cyclase-activating polypeptide type I receptor): listed by NicheNet v1; predicted
Adora2a (Adenosine receptor A2a): listed by NicheNet v1; predicted
Adora2b (Adenosine receptor A2b): listed by NicheNet v1; predicted
Adrb1 (Beta-1 adrenergic receptor): listed by NicheNet v1; predicted
Adrb2 (Beta-2 adrenergic receptor): listed by NicheNet v1; predicted
Adrb3 (Beta-3 adrenergic receptor): listed by NicheNet v1; predicted
Ar (Androgen receptor): listed by NicheNet v1; predicted
Avpr2 (Vasopressin V2 receptor): listed by NicheNet v1; predicted
Calcr (Calcitonin receptor): listed by NicheNet v1; predicted
Calcrl (Calcitonin gene-related peptide type 1 receptor): listed by NicheNet v1; predicted
Crhr1 (Corticotropin-releasing hormone receptor 1): listed by NicheNet v1; predicted
Crhr2 (Corticotropin-releasing hormone receptor 2): listed by NicheNet v1; predicted
Drd1 (Dopamine receptor D1): listed by NicheNet v1; predicted
Drd5 (Dopamine receptor D5): listed by NicheNet v1; predicted
Fshr (Follicle-stimulating hormone receptor): listed by NicheNet v1; predicted
Gcgr (Glucagon receptor): listed by NicheNet v1; predicted
Ghrhr (Growth hormone-releasing hormone receptor): listed by NicheNet v1; predicted
Gipr (Gastric inhibitory polypeptide receptor): listed by NicheNet v1; predicted
Glp1r (Glucagon-like peptide 1 receptor): listed by NicheNet v1; predicted
Glp2r (Glucagon-like peptide 2 receptor): listed by NicheNet v1; predicted
Gpbar1 (G protein-coupled bile acid receptor 1): listed by NicheNet v1; predicted
Gpr15 (G protein-coupled receptor 15): listed by NicheNet v1; predicted
Gpr150 (Probable G protein-coupled receptor 150): listed by NicheNet v1; predicted
Gpr176 (G protein-coupled receptor 176): listed by NicheNet v1; predicted
Gpr20 (G protein-coupled receptor 20): listed by NicheNet v1; predicted
Gpr25 (C-X-C chemokine receptor GPR25): listed by NicheNet v1; predicted
Gpr27 (Probable G protein-coupled receptor 27): listed by NicheNet v1; predicted
Gpr45 (Protein carrier GPR45): listed by NicheNet v1; predicted
Gpr83 (G protein-coupled receptor 83): listed by NicheNet v1; predicted
Gpr84 (G protein-coupled receptor 84): listed by NicheNet v1; predicted
Hrh2 (Histamine H2 receptor): listed by NicheNet v1; predicted
Htr4 (5-hydroxytryptamine receptor 4): listed by NicheNet v1; predicted
Htr6 (5-hydroxytryptamine receptor 6): listed by NicheNet v1; predicted
Htr7 (5-hydroxytryptamine receptor 7): listed by NicheNet v1; predicted
Lhcgr (Lutropin-choriogonadotropic hormone receptor): listed by NicheNet v1; predicted
Mc1r (Melanocyte-stimulating hormone receptor): listed by NicheNet v1; predicted
Mc2r (Adrenocorticotropic hormone receptor): listed by NicheNet v1; predicted
Mc3r (Melanocortin receptor 3): listed by NicheNet v1; predicted
Mc4r (Melanocortin receptor 4): listed by NicheNet v1; predicted
Mc5r (Melanocortin receptor 5): listed by NicheNet v1; predicted
Npsr1 (Neuropeptide S receptor): listed by NicheNet v1; predicted
Ptgdr (Prostaglandin D2 receptor): listed by NicheNet v1; predicted
Ptger2 (Prostaglandin E2 receptor EP2 subtype): listed by NicheNet v1; predicted
Ptger4 (Prostaglandin E2 receptor EP4 subtype): listed by NicheNet v1; predicted
Ptgir (Prostacyclin receptor): listed by NicheNet v1; predicted
Pth1r (Parathyroid hormone/parathyroid hormone-related peptide receptor): listed by NicheNet v1; predicted
Pth2r (Parathyroid hormone 2 receptor): listed by NicheNet v1; predicted
Ramp1 (Receptor activity-modifying protein 1): listed by NicheNet v1; predicted
Ramp2 (Receptor activity-modifying protein 2): listed by NicheNet v1; predicted
Ramp3 (Receptor activity-modifying protein 3): listed by NicheNet v1; predicted
Sctr (Secretin receptor): listed by NicheNet v1; predicted
Taar1 (Trace amine-associated receptor 1): listed by NicheNet v1; predicted
Tshr (Thyrotropin receptor): listed by NicheNet v1; predicted
Vipr1 (Vasoactive intestinal polypeptide receptor 1): listed by NicheNet v1; predicted
Vipr2 (Vasoactive intestinal polypeptide receptor 2): listed by NicheNet v1; predicted